Organism: Homo sapiens

Complexes listed under this subunit:
1. [this subunit] x4 [PDB; PDB:3c4e, PDB:1yxu]

Subunit: PIM1